Ubtf: innate immunity interactions
Curated in InnateDB. Organism: Mus musculus.

- Taf1c interacts with Ubtf (physical association). coimmunoprecipitation, fibroblast, embryonic fibroblast cell line, PMID 14612424
- Ubtf physically interacts with Ccnd1 (physical interaction; Ccnd1 dna). chromatin immunoprecipitation assays, fibroblast, embryonic fibroblast cell line, PMID 15967802